Pathway figure: Live Longer Sans the AT1A Receptor
Paper: Live Longer Sans the AT1A Receptor. Mark P. Mattson, et al. Cell Metab. ;9(5):403-405. PMC2697617, F1
Possible Homo sapiens genes, matched automatically to the figure's text: EGF, EGFR, IRS1, GRB2, RHOA, AKT1, MTOR, ADAM17

Caption: The angiotensin receptor (AT1R) is coupled to the GTP-binding protein Gq. One major downstream pathway involves protein kinase C- δ (PKC δ) Rho-GEF (guanine exchange factor) and RhoA, resulting in the activation of ROCK (Rho-kinase). ROCK can promote inflammation by inducing the expression of the chemokine monocyte chemoattractant protein-1 (MCP-1) and can also stimulate cell hypertrophy and migration by activating JNK (c-jun N-terminal kinase). In addition, ROCK promotes the contraction of vascular smooth muscle cells via a kinase cascade that activates myosin light-chain (MLC) which may contribute to hypertension and vascular pathology. Activation of the AT1AR can also induce free radical (superoxide and peroxynitrite) production by stimulating membrane-associated NADPH oxidase. The resulting ROS can cause oxidative damage to DNA, proteins and lipids and can also activate the transcription factor NF-κB which induces the expression of pro-inflammatory cytokines. Activation of AT1R coupled to Gα q11 causes membrane inositol phospholipid (PIP2) hydrolysis, generating inositol trisphosphate (IP3) which triggers Ca2+ release from endoplasmic reticulum stores. This Ca2+ release then activates matrix metalloproteases such as ADAM17 that cleaves heparin-binding epidermal growth factor (EGF) on the cell surface releasing EGF which binds and then activates EGF receptor tyrosine kinase activity (TK). Receptors for the EGF receptor, and the insulin and insulin-like growth factor (IGF) receptors, are coupled to intracellular adaptor proteins (Shc, Grb2 and Sos in the case of the EGF receptor, and IRS1 in the case of the insulin/IGF receptor) that activate the monomeric G protein Ras. Activation of these growth factor receptors can also lead to activation of phosphatidylinositol-3 kinase (PI3K) which in turn can activate Akt kinase. Downstream targets of Akt that may mediate effects of AT1AR on cellular aging include forkhead transcription factors (FHTF) and the mammalian target of rapamycin (mTOR). Figure prepared by KC Alexander.
